Category: Laminin EGF-like domain
Organism: Homo sapiens
Source: UniProt keyword, keyword

Members (30):
- AGRN, ATRN, ATRNL1, CELSR1, CELSR2, CELSR3, HSPG2, LAMA1, LAMA2, LAMA3, LAMA4, LAMA5, LAMB1, LAMB2, LAMB3, LAMB4, LAMC1, LAMC2, LAMC3, MEGF8, MEGF9, NTN1, NTN3, NTN4, NTN5, NTNG1, NTNG2, STAB1, STAB2, USH2A